Type: protein
Organism: Homo sapiens

Curated causal relations that act on it:
PP2CA_R1A_R2A (complex: PPP2R1A, PPP2R2A, PPP2CA) up-regulates the activity of [this protein] by dephosphorylation at Ser15 (MHLGRLPsRPPLPGS).
  Evidence (PMID 24841198; Homo sapiens, HEK-293 cell): The results subsequently revealed that phosphorylated PME-1/Ser15 is dephosphorylated by SIK2·PP2A (Fig. 5G).  Our results also demonstrated that the phosphorylated levels of PME-1/Ser15 and CaMKI/Thr177 are inversely correlated with the phosphatase activity of SIK2·PP2A complex, further implying that the demethylase activity of phosphorylated PME-1/Ser15 may be higher than that of its unphosphorylated state.

CAMK1 (Calcium/calmodulin-dependent protein kinase type 1) up-regulates the activity of [this protein] by phosphorylation at Ser15 (MHLGRLPsRPPLPGS).
  Evidence (PMID 24841198; Homo sapiens, HEK-293T cell): CaMKI Is the Upstream Kinase for Phosphorylation of PME-1/Ser15
  Evidence (PMID 24841198; Homo sapiens, HEK-293T cell): When the CaMKI activity is elevated, it phosphorylates PME-1 at Ser15.

CAMK1 (Calcium/calmodulin-dependent protein kinase type 1) down-regulates the activity of [this protein] by phosphorylation at Ser15 (MHLGRLPsRPPLPGS).
  Evidence (PMID 24841198; Homo sapiens, HEK-293 cell): CaMKI Is the Upstream Kinase for Phosphorylation of PME-1/Ser15 Our results also demonstrated that the phosphorylated levels of PME-1/Ser15 and CaMKI/Thr177 are inversely correlated with the phosphatase activity of SIK2·PP2A complex, further implying that the demethylase activity of phosphorylated PME-1/Ser15 may be higher than that of its unphosphorylated state.

Regulated entity: PPME1
Identifier: Q9Y570
Protein name: Protein phosphatase methylesterase 1